MNXR187734: 4alpha-formyl-4beta-methyl-5alpha-cholesta-8-en-3beta-ol 4-hydroxylase

Reaction: 4alpha-carboxy-4beta-methyl-5alpha-cholest-8-en-3beta-ol (MNXM726067) + 2 FERRICYTOCHROME-B5 (MNXM726595) + H2O (WATER) = 4alpha-hydroxyformyl-4beta-methyl-5alpha-cholest-8-en-3beta-ol (MNXM726079) + 2 FERROCYTOCHROME-B5 (MNXM726613) + O2 (MNXM735438)
Not balanced or not checked.
Compounds:
- 4alpha-carboxy-4beta-methyl-5alpha-cholest-8-en-3beta-ol (MNXM726067; chebi:87047), C29H47O3, charge -1, SMILES CC(C)CCC[C@@H](C)[C@H]1CC[C@H]2C3=C(CC[C@]12C)[C@@]1(C)CC[C@H](O)[C@@](C)(C(=O)[O-])[C@@H]1CC3
- FERRICYTOCHROME-B5 (MNXM726595; seedM:cpd27029), C34H30FeN4O4*, charge -1, SMILES [*][Fe-]123N4C5=CC6=C(C=C)C(C)=C(C=C7C(C)=C(CCC(=O)[O-])C(=[N+]71)[CH+]C1=C(CCC(=O)[O-])C(C)=C(C=C4C(C=C)=C5C)N12)N63
- H2O (WATER; mnx:WATER), H2O, charge 0, SMILES [H]O[H]
- 4alpha-hydroxyformyl-4beta-methyl-5alpha-cholest-8-en-3beta-ol (MNXM726079; chebi:87046), C29H48O2, charge 0, SMILES CC(C)CCC[C@@H](C)[C@H]1CC[C@H]2C3=C(CC[C@]12C)[C@@]1(C)CC[C@H](O)[C@@](C)(C=O)[C@@H]1CC3
- FERROCYTOCHROME-B5 (MNXM726613; seedM:cpd27031), C34H30FeN4O4*, charge -2, SMILES [*][Fe-2]123N4C5=CC6=C(C=C)C(C)=C(C=C7C(C)=C(CCC(=O)[O-])C(=[N+]71)[CH+]C1=C(CCC(=O)[O-])C(C)=C(C=C4C(C=C)=C5C)N12)N63
- O2 (MNXM735438; chebi:15379), O2, charge 0, SMILES O=O

The same reaction in each source database:
- ModelSEED rxn47955 (4alpha-formyl-4beta-methyl-5alpha-cholesta-8-en-3beta-ol 4-hydroxylase): O2 + H+ + 4alpha-formyl-4beta-methyl-5alpha-cholesta-8-en-3beta-ol + 2 FERROCYTOCHROME-B5 = H2O + 4alpha-carboxy-4beta-methyl-5alpha-cholesta-8-en-3beta-ol + 2 FERRICYTOCHROME-B5
